Ortholog: ankyrin repeat domain-containing protein 1
KEGG ortholog K21433
Symbol: ANKRD1

Pathways:
Cytoskeleton in muscle cells (map04820)

Functional classification:
KEGG Orthology (KO) > Brite Hierarchies > Protein families: genetic information processing > Membrane trafficking
Membrane trafficking > Others > Actin-binding proteins > Others

Genes in model organisms:
Homo sapiens (human): ANKRD1
Mus musculus (house mouse): Ankrd1
Rattus norvegicus (rat): Ankrd1
Danio rerio (zebrafish): ankrd1a, ankrd1b

Cross-references:
GO: 0070412 0031432

References:
Chu W et al. Identification and characterization of a novel cytokine-inducible nuclear protein from human endothelial cells. J Biol Chem 270:10236-45 (1995) PMID:7730328
Kanai H et al. Transforming growth factor-beta/Smads signaling induces transcription of the cell type-restricted ankyrin repeat protein CARP gene through CAGA motif in vascular smooth muscle cells. Circ Res 88:30-6 (2001) doi:10.1161/01.RES.88.1.30
